D-myo-inositol (1,3,4)-trisphosphate biosynthesis
Source: HumanCyc, through Pathway Commons. Organism: Homo sapiens.
Genes (15): INPP5A, INPP5B, INPP5D, INPP5J, INPP5K, INPPL1, IPMK, ITPKA, ITPKB, ITPKC, MINPP1, OCRL, PTEN, SYNJ1, SYNJ2
Small molecules (7): 1D-myo-inositol 1,3,4,5-tetrakisphosphate(8-); 1D-myo-inositol 1,3,4-trisphosphate(6-); 1D-myo-inositol 1,4,5-trisphosphate(6-); 2,3-bisphosphonato-D-glycerate(5-); calcium(2+); magnesium(2+); p-hydroxymercuribenzoate
These relations were computed from reaction records, so a cited paper may support only one of the underlying steps.

Network:
- p-hydroxymercuribenzoate affects INPP5D [PMID 8769125].
- magnesium(2+) affects INPP5A [PMID 6285891, 8383126].
- calcium(2+) affects ITPKA [PMID 1847047, 9374536]; ITPKB [PMID 9374536, 11846419]; ITPKC [PMID 11085927].
- 2,3-bisphosphonato-D-glycerate(5-) affects INPP5A [PMID 6285891, 8383126]; INPP5D [PMID 8769125].
- IPMK catalyses a step that precedes the step catalysed by INPP5A [PMID 8383126, 12223481]; INPP5B [PMID 1718960, 12223481]; INPP5D [PMID 8769125, 12223481]; INPP5J [PMID 10593988, 12223481]; INPP5K [PMID 10753883, 12223481]; INPPL1 [PMID 9824312, 12223481]; OCRL [PMID 7761412, 12223481]; SYNJ1 [PMID 8552192, 12223481]; SYNJ2 [PMID 9388224, 12223481].
- ITPKA catalyses a step that precedes the step catalysed by INPP5A [PMID 1654894, 2906139, 7721860, 8006039, 8013665, 8383126 and 9 more]; INPP5B, INPP5D, INPPL1 [PMID 1654894, 1718960, 2906139, 7721860, 7761412, 8006039 and 17 more]; INPP5J, OCRL [PMID 1718960, 7721860, 7761412, 8723348, 8769125, 9374536 and 7 more]; INPP5K [PMID 9374536, 10753883]; IPMK [PMID 9374536]; SYNJ1 [PMID 1654894, 1718960, 2906139, 7721860, 7761412, 8006039 and 18 more]; SYNJ2 [PMID 9374536, 9388224].
- ITPKB catalyses a step that precedes the step catalysed by INPP5A [PMID 8383126, 9374536, 11846419]; INPP5B, INPP5D, INPP5J, OCRL [PMID 1718960, 7721860, 7761412, 8723348, 8769125, 9374536 and 8 more]; INPP5K [PMID 9374536, 10753883, 11846419]; INPPL1 [PMID 1718960, 7721860, 7761412, 8723348, 8769125, 9374536 and 9 more]; IPMK [PMID 9374536, 11846419]; SYNJ1 [PMID 1718960, 7721860, 7761412, 8552192, 8723348, 8769125 and 9 more]; SYNJ2 [PMID 9374536, 9388224, 11846419].
- ITPKC catalyses a step that precedes the step catalysed by INPP5A [PMID 1654894, 2906139, 7721860, 8006039, 8013665, 8383126 and 8 more]; INPP5B, INPP5D, INPPL1 [PMID 1654894, 1718960, 2906139, 7721860, 7761412, 8006039 and 16 more]; INPP5J, OCRL [PMID 1718960, 7721860, 7761412, 8723348, 8769125, 9430698 and 7 more]; INPP5K [PMID 10753883, 11085927]; IPMK [PMID 11085927]; SYNJ1 [PMID 1654894, 1718960, 2906139, 7721860, 7761412, 8006039 and 17 more]; SYNJ2 [PMID 9388224, 11085927].
- MINPP1 catalyses a step that precedes the step catalysed by INPP5A [PMID 7832765, 8383126, 9923613]; INPP5B [PMID 1718960, 7832765, 9923613]; INPP5J [PMID 7832765, 9923613, 10593988]; INPP5K [PMID 7832765, 9923613, 10753883]; INPPL1 [PMID 7832765, 9923613]; IPMK [PMID 7832765, 11226235, 12223481]; ITPKA [PMID 7832765, 9374536]; ITPKB [PMID 7832765, 9374536, 11846419]; ITPKC [PMID 7832765, 11085927]; OCRL [PMID 7761412, 7832765, 9923613]; SYNJ1 [PMID 7832765, 8552192, 9923613]; SYNJ2 [PMID 7832765, 9388224, 9923613].
- PTEN catalyses a step that precedes the step catalysed by INPP5A [PMID 1718960, 7721860, 7761412, 8006039, 8383126, 9430698 and 4 more]; INPP5B [PMID 1718960, 7721860, 7761412, 8006039, 9430698, 9593664 and 3 more]; INPP5J [PMID 1718960, 7721860, 7761412, 8006039, 8681945, 9428629 and 14 more]; INPP5K [PMID 8681945, 9428629, 9593664, 9811831, 10224048, 10555148 and 7 more]; INPPL1 [PMID 1652056, 7556092, 7982920, 8052307, 8643691, 9029085 and 34 more]; OCRL [PMID 1718960, 7721860, 7761412, 8006039, 8681945, 9430698 and 11 more]; SYNJ1 [PMID 1718960, 7721860, 7761412, 8006039, 8552192, 8681945 and 15 more]; SYNJ2 [PMID 8681945, 9388224, 9428629, 9593664, 9811831, 10224048 and 8 more].
- 1D-myo-inositol 1,4,5-trisphosphate(6-) is consumed under control of IPMK [PMID 2906139, 12027805, 12223481, 16293229]; ITPKA [PMID 1654894, 2906139, 9374536, 11085927, 12747803]; ITPKB [PMID 9374536, 11846419, 12747803]; ITPKC [PMID 1654894, 2906139, 11085927, 12747803].
- 1D-myo-inositol 1,3,4,5-tetrakisphosphate(8-) is consumed under control of INPP5A [PMID 2906139, 7721860, 8006039, 8013665, 8383126, 8530088 and 6 more]; INPP5B, INPP5D, INPPL1 [PMID 1718960, 2906139, 7721860, 7761412, 8006039, 8013665 and 13 more]; INPP5J, OCRL [PMID 1718960, 7721860, 7761412, 8723348, 8769125, 9430698 and 5 more]; INPP5K [PMID 10753883]; MINPP1 [PMID 9923613, 10087200]; PTEN [PMID 9593664, 10866302]; SYNJ1 [PMID 1718960, 2906139, 7721860, 7761412, 8006039, 8013665 and 14 more]; SYNJ2 [PMID 9388224].
- 1D-myo-inositol 1,4,5-trisphosphate(6-) is used to produce 1D-myo-inositol 1,3,4,5-tetrakisphosphate(8-) [PMID 1654894, 2906139, 11085927, 12027805, 12223481, 12747803 and 1 more].
- 1D-myo-inositol 1,3,4,5-tetrakisphosphate(8-) is used to produce 1D-myo-inositol 1,4,5-trisphosphate(6-) [PMID 9593664, 9923613, 10087200, 10866302]; 1D-myo-inositol 1,3,4-trisphosphate(6-) [PMID 1718960, 2906139, 7721860, 7761412, 8006039, 8013665 and 13 more].
- INPP5A controls production of 1D-myo-inositol 1,3,4-trisphosphate(6-) [PMID 2906139, 7721860, 8006039, 8013665, 8383126, 8530088 and 6 more].
- Each of INPP5B, INPP5D, INPPL1 controls production of 1D-myo-inositol 1,3,4-trisphosphate(6-) [PMID 1718960, 2906139, 7721860, 7761412, 8006039, 8013665 and 13 more].
- Each of INPP5J, OCRL controls production of 1D-myo-inositol 1,3,4-trisphosphate(6-) [PMID 1718960, 7721860, 7761412, 8723348, 8769125, 9430698 and 5 more].
- INPP5K controls production of 1D-myo-inositol 1,3,4-trisphosphate(6-) [PMID 10753883].
- IPMK controls production of 1D-myo-inositol 1,3,4,5-tetrakisphosphate(8-) [PMID 2906139, 12027805, 12223481, 16293229].
- ITPKA controls production of 1D-myo-inositol 1,3,4,5-tetrakisphosphate(8-) [PMID 1654894, 2906139, 9374536, 11085927, 12747803].
- ITPKB controls production of 1D-myo-inositol 1,3,4,5-tetrakisphosphate(8-) [PMID 9374536, 11846419, 12747803].
- ITPKC controls production of 1D-myo-inositol 1,3,4,5-tetrakisphosphate(8-) [PMID 1654894, 2906139, 11085927, 12747803].
- MINPP1 controls production of 1D-myo-inositol 1,4,5-trisphosphate(6-) [PMID 7832765, 9923613, 10087200].
- PTEN controls production of 1D-myo-inositol 1,4,5-trisphosphate(6-) [PMID 9593664, 10866302].
- SYNJ1 controls production of 1D-myo-inositol 1,3,4-trisphosphate(6-) [PMID 1718960, 2906139, 7721860, 7761412, 8006039, 8013665 and 14 more].
- SYNJ2 controls production of 1D-myo-inositol 1,3,4-trisphosphate(6-) [PMID 9388224].